MON1 (SGD:S000003092)
Organism: Saccharomyces cerevisiae S288C
Type: Gene Ontology causal activity model

Annotated activities:
- MON1 acts in protein targeting to vacuolar membrane (input YPT7) [mutant phenotype: PMID 23979137]
- MON1 acts in protein targeting to vacuole [high throughput mutant phenotypic: PMID 12134085]
- MON1 acts in macroautophagy [mutant phenotype: PMID 19793921]
- MON1 acts in cytoplasm to vacuole targeting by the Cvt pathway [mutant phenotype: PMID 19793921]
- MON1 acts in protein targeting to vacuolar membrane [genetic interaction: PMID 23979137]
- MON1 acts in obsolete vesicle docking [mutant phenotype: PMID 14662743]
- MON1 acts in autophagy [mutant phenotype: PMID 12387888]
- MON1 has phosphatidylinositol-3-phosphate binding [direct assay: PMID 24413168]
- MON1 has phosphatidylinositol-5-phosphate binding [direct assay: PMID 24413168]
- MON1 has phosphatidylserine binding [direct assay: PMID 24413168]
Other statements:
- MON1 (contributes to guanyl-nucleotide exchange factor activity (input YPT7)) [direct assay: PMID 20797862]
- MON1 (located in cytosol) [direct assay: PMID 12387888]
- MON1 (located in endosome) [direct assay: PMID 20797862]
- MON1 (located in fungal-type vacuole membrane) [direct assay: PMID 12364329]
- MON1 (part of Mon1-Ccz1 complex) [physical interaction: PMID 20797862]